Organism: Aliivibrio fischeri (strain MJ11) (Vibrio fischeri)

Sub-pathway: 7,8-dihydroneopterin triphosphate from GTP
Step 1 of 1: GTP cyclohydrolase 1, gene folE (VFMJ11_1717), UniProt B5FF36, EC 3.5.4.16
  GTP + H2O = 7,8-dihydroneopterin 3'-triphosphate + formate + H(+) [RHEA:17473]
  Evidence for the pathway: by sequence model

Pathway: 7,8-dihydroneopterin triphosphate biosynthesis (cofactor biosynthesis) in Aliivibrio fischeri (strain MJ11) (Vibrio fischeri).
